Alkyl-Thiols (cpd22339) in ModelSEED biochemistry

formula HRS, charge 0; SMILES *S

Synonyms: an alkyl-thiol

MetaCyc Alkyl-Thiols

Formed in:
- H2O + S-Alkyl-L-Cysteines <=> NH3 + Pyruvate + Alkyl-Thiols (rxn27095, EC 4.4.1.6)
- S-Alkyl-L-Cysteines <=> Dehydroalanine + Alkyl-Thiols (rxn43807)